Proteomic approaches and strategies typically applied to analyze plant proteomes
Proteomics: An Essential Tool to Study Plant-Specialized Metabolism. María José Martínez-Esteso, et al. Biomolecules. 2024 Dec;14(12). PMC11674799, F2

Proteomic approaches and strategies typically applied to analyze plant proteomes. Here, the top-down approach follows a comprehensive-centric definition that refers to protein separation by 2-DE prior to MS, while bottom-up applies to sample separation at the peptide level prior to the peptide analysis by MS. When dealing with complex samples, they can be extensively fractionated before the protein digestion step by either SDS-PAGE [113,114] or HPLC. Wider proteome coverage can be achieved by 2D protein separation, where orthogonal separation is applied in combination with the second peptide separation by the standard RP-HPLC, coupled online to MS. The additional separation step can consist of up-front chromatography based on high pH chromatography or strong cation exchange (SCX), which are among the most widely used techniques. Then, the digested proteins from gel slices or chromatographic fractions are analyzed by LC-MS/MS. On the one hand, if the goal is to identify new proteins of interest, a discovery or hypothesis-free approach is undertaken. In this case, MS data acquisition can be done by either DDA or IDA. Protein abundance can be determined simultaneously to protein identification by either label-free or label-based quantification methods, of which iTRAQ/TMT is the most widely used. On the other hand, having identified proteins of interest, a targeted or hypothesis-driven approach can be applied with different goals, to do the following: accurately quantify a protein by absolute quantification; validate protein abundances obtained from a discovery-based approach; selectively analyze a metabolic pathway under different conditions. In this case, MS data acquisition can be done by either an SRM or a PRM analysis
